Fuentealb2016 - Genome-scale metabolic reconstruction (iPF215) of Piscirickettsia salmonis LF-89 (BioModels MODEL1610250000): degradacion arg
Organism: Piscirickettsia salmonis
5 reactions.

- Succinyl-CoA + L-Arginine (cpd00051_c0_c) → H+ (cpd00067_c0_c) + N2-Succinyl-L-arginine + CoA in the cytoplasm. degradacion arg, no gene assigned.
- 2 H+ (cpd00067_c0_c) + 2 H2O (cpd00001_c0_c) + N2-Succinyl-L-arginine → 2 NH3 (cpd00013_c0_c) + N2-Succinyl-L-ornithine + CO2 (cpd00011_c0_c) in the cytoplasm. degradacion arg, no gene assigned.
- N2-Succinyl-L-ornithine + 2-Oxoglutarate → N-Succinyl-L-glutamate 5-semialdehyde + L-Glutamate (cpd00023_c0_c) in the cytoplasm. degradacion arg, no gene assigned.
- N2-Succinyl-L-ornithine + NAD + H2O (cpd00001_c0_c) → 2 H+ (cpd00067_c0_c) + NADH + N-Succinyl-L-glutamate in the cytoplasm. degradacion arg, no gene assigned.
- N-Succinyl-L-glutamate + H2O (cpd00001_c0_c) → L-Glutamate (cpd00023_c0_c) + Succinate in the cytoplasm. degradacion arg, no gene assigned.